Automatic matches of the figure's words to Homo sapiens gene names (unchecked): MMP17, MMP19, MAP2K1, MMP20, MAP2K2, MMP10, MMP9, MMP15, MMP16, MMP1, MMP2, MMP27, MMP25, MMP28, CDK7, MMP23B, MAPK3, MMP11, MMP12, MMP13, MMP14, MMP21, BDNF, MMP7, MMP3, MMP24, MAPK1, MMP8, NTRK2

Caption: Regulation by zinc of the extracellular signal-regulated kinase (ERK) 1/2 signaling cascade.Zinc can activate the ERK1/2 signaling pathway at various levels: (1) by inhibiting phosphatases that are involved in ERK1/2 dephosphorylation, and inhibits kinases that indirectly regulate the phosphorylation levels of receptors that subsequently activate the ERK cascade; (2) by directly binding to and activating receptors (e.g., G protein-coupled receptor 39) which have ERK1/2 as a downstream signaling cascade; (3) by activating MMPs, which subsequently cleave and activate substrates (e.g., pro-BDNF) releasing ligands (e.g., BDNF) that activate receptors upstream from the ERK1/2 cascade.MEK: Mitogen-activated protein kinase/ERK kinase; MMP: matrix metalloproteinases; BDNF: brain-derived neurotrophic factor.
Paper: Mechanisms of extracellular signal-regulated kinase/cAMP response element-binding protein/brain-derived neurotrophic factor signal transduction pathway in depressive disorder. Hongyan Wang, et al. Neural Regen Res. 2013 Mar 25;8(9):843-852. PMC4146087, Figure 3
Pathway figure: Mechanisms of extracellular signal-regulated kinase/cAMP response element-binding protein/brain-derived neurotrophic factor signal transduction pathway in depressive disorder.
